Pathway figure: Summary of the relationships between miR-214, UCP2, beclin-1, LC3-II, Bax, Caspase-9, PARP, and PI3K-Akt-mTOR after TAM/FUL treatment
Paper: MiR-214 increases the sensitivity of breast cancer cells to tamoxifen and fulvestrant through inhibition of autophagy. Xinfeng Yu, et al. Mol Cancer. 2015;14:208. PMC4678692, F7
Automatic matches of the figure's words to Homo sapiens gene names (unchecked): CASP4, CASP3, PARP16, CASP6, CASP7, PARP6, CASP5, CASP1, CASP2, PARP12, PARP4, PARP11, TIPARP, PARP14, CASP10, BAX, CASP8, CASP9, CASP14, PARP2, PARP15, CASP12, TNKS2, PARP9, PARP10, PARP8, PARP1, UCP2, TNKS, BCL2, PARP3

Caption: A summary of the relationships between miR-214, UCP2, beclin-1, LC3-II, Bax, Caspase-9, PARP, and PI3K-Akt-mTOR after TAM/FUL treatment. TAM/FUL treatment results in autophagy as well as apoptosis. MiR-214 increased the sensitivity of breast cancer cells to the 4-OHT/FUL-induced apoptosis through inhibition of autophagy. UCP2 was identified to be a direct target of miR-214. Overexpression of UCP2 inhibited TAM/FUL-induced cell apotosis by increasing autophagy possibly through activation of the PI3K-Akt-mTOR signaling pathway, thereby contributing to endocrine resistance
